Relations of Homo sapiens TMEM190 in Comparative Toxicogenomics Database, through Pathway Commons

TMEM190 is affected by N(alpha)-methyl-L-tryptophan [PMID 31054353]; N-methyl-4-phenylpyridinium [PMID 24810058]; aflatoxin B1 [PMID 21641981]; benzo[a]pyrene [PMID 27901495]; bisphenol A [PMID 22574217, 25181051]; cisplatin [PMID 27392435]; rotenone [PMID 29955902]; triclosan [PMID 30510588].